Pathway figure: AvB5 integrin/FAK-mediated phagocytic pathway in TM-1 cells
Paper: Genomic/proteomic analyses of dexamethasone-treated human trabecular meshwork cells reveal a role for GULP1 and ABR in phagocytosis. Jennifer A. Faralli, et al. Mol Vis. 2019;25:237-254. PMC6706170, Figure 1
Candidate Homo sapiens genes, from OCR of the figure and alias matching: SIRPA, CD47, CD36, GULP1, TIAM1, ILK, RHOG, DOCK1, RAC1, ABR

Caption: αvβ5 integrin/FAK-mediated phagocytic pathway in TM-1 cells. The diagram illustrates the αvβ5 integrin/FAK signaling pathway used by TM cells to control RAC1 activity in phagocytosis. Proteins shown to be previously involved are indicated in blue and suggest that two separate pathways, one involving the GEF Tiam1 and the other involving a ILK/RHOG/ELMO2 complex, appear to be used by TM-1 cells to activate RAC1 []. In other cells, the activation of RAC1 leads to the polymerization of actin filaments to form the phagocytic cup and the engulfment of cellular debris (unlabeled gray circle) attached to αvβ5 integrin and a member of the TAM family, such as MerTK []. Whether MerTK is involved in TM cell phagocytosis is not known. Proteins identified in this proteomic study and their possible involvement in the pathway are in green. How PI-3K is involved in phagocytosis is unknown. One possible role is via interactions with the αvβ5 integrin/FAK signaling pathway. The red dotted line indicates that prior studies have shown that treatment with DEX and/or activation of αvβ3 integrin inhibits phagocytosis in these cells []. Although it is not known how αvβ3 integrin is activated by DEX, interactions with MFG-E8 or CD47, which does activate αvβ3 integrin, could be involved. The red arrows indicate an inhibitory role. Dashed arrows and question marks indicate a possible interaction.
